A biochemical reaction

## Equation
RNA + Orthophosphate <=> RNA + ADP

## Compounds
- ADP (C00008, C10H15N5O10P2)
- Orthophosphate (C00009, H3PO4)
- RNA (C00046, C10H18O13P2R2(C5H8O6PR)n)

## Substrate-product pairs
- ADP / RNA (RC02795)

Name of this reaction: polyribonucleotide:phosphate adenylyltransferase
KEGG reaction R00437

## Enzymes
- polyribonucleotide nucleotidyltransferase (EC 2.7.7.8)
